# (Glc)2 (GlcA3Ac)1 (Kdn)1 (Man)1 (*)2
KEGG glycan G11826

[Properties]
- Composition: (Glc)2 (GlcA3Ac)1 (Kdn)1 (Man)1 (*)2

[Comment]
- Kdn:3-deoxy-D-glycero-D-galacto-nonulosonic acid

[Cross-references]
- GlyTouCan: G17686NX
- JCGGDB: JCGG-STR025099

[References]
- Knirel YA et al. Structure of the capsular polysaccharide of Klebsiella ozaenae serotype K4 containing 3-deoxy-D-glycero-D-galacto-nonulosonic acid. Carbohydr Res 188:145-55 (1989) PMID:2776127
